Text mining of the figure suggests these Homo sapiens genes: GPX4, CAD, NPS, MICE

Caption: (A) Schematic illustration of fabrication and administration of BSP-MNs-QUE@HSF/CDF. Reprinted with permission from ref. [52]. Copyright 2021, with permission from American Chemical Society. (B) Schematic illustration of the self-assembled supramolecular CADNPs and their anti-scarring mechanism via concurrent ferroptosis–apoptosis pathway. Reprinted with permission from ref. [53]. Copyright 2025, with permission from John Wiley and Sons. (C-a) Schematic illustration of the design and application of OUSMNs in keloids. (C-b) The therapeutic mechanisms of UCNPs@PEI-RB@PEG-HKN15 for the endogenous ferroptosis and synergistic PDT in keloids. Reprinted with permission from ref. [54]. It is an open access article published by Ivyspring International. (D) Schematic diagram of MN-C/P-Z administration method and mechanism of action. Reprinted with permission from ref. [55]. It is an open access article published by BioMed Central. (E-a) HFSVM platform was fabricated by boronate ester cross-linking of SDA and HA-FPBA. (E-b) ROS-triggered oxygen-generating activity of SDA and glucose-responsive verteporfin release of boronate ester bonds (H2O2 is used instead of ROS). Reprinted with permission from ref. [56]. Copyright 2024, with permission from John Wiley and Sons
Paper: Microneedle-Mediated Transdermal Drug Delivery for the Treatment of Multiple Skin Diseases. Lian Zhou, et al. Pharmaceutics. 2025 Oct;17(10). PMC12566874, F5
Pathway figure: Schematic illustration of fabrication and administration of BSP-MNs-QUE@HSF/CDF
